Anticancer effects of viniferin by various pathways
Viniferin and its derivatives: a comprehensive review of structural variations and promising pharmacological applications in disease prevention and therapeutic development. Ahmed M. El-Dessouki, et al. Naunyn Schmiedebergs Arch Pharmacol. 2025 Nov 29;399(5). PMC13053555, F8

Anticancer effects of viniferin by various pathways. Bax, Bcl-2-associated X protein; Bcl-2, B cell lymphoma 2; Bcl-xL, B cell lymphoma-extra large; CYP, cytochrome P450; Fas, an apoptosis-related cell surface receptor; PARP, poly(ADP-ribose) polymerase; p-Akt, phosphorylated protein kinase B; p-JNK1/2, phosphorylated c-Jun N-terminal kinases 1 and 2; ROS, reactive oxygen species

Possible Homo sapiens genes, matched automatically to the figure's text: MAPK8, MAPK9, BCL2, AKT1, AKT2, AKT3, PARP1, COL11A2, PARP2, PARP3, PARP4, PARP6, PARP8, PARP9, PARP10, PARP11, PARP12, PARP14, PARP15, PARP16, TNKS, TNKS2, TIPARP, PPIG, CYP17A1, CYP19A1, CYP20A1, CYP21A2, CYP24A1, CYP39A1, TBXAS1, CYP46A1, CYP51A1, CYP1A1, CYP1A2, CYP1B1, CYP11A1, CYP11B1, CYP11B2, CYP2A13, CYP2A6, CYP2A7, CYP2B6, CYP2C18, CYP2C19, CYP2C8, CYP2C9, CYP2D6, CYP2D7, CYP2E1, CYP2F1, CYP2J2, CYP2R1, CYP2S1, CYP2U1, CYP2W1, CYP26A1, CYP26B1, CYP26C1, CYP27A1, CYP27B1, CYP27C1, CYP3A4, CYP3A43, CYP3A5, CYP3A7, CYP4A11, CYP4A22, CYP4B1, CYP4F11, CYP4F12, CYP4F2, CYP4F22, CYP4F3, CYP4F8, CYP4V2, CYP4X1, CYP4Z1, CYP7A1, CYP7B1, CYP8B1, PTGIS, FAS, FASN
